O1a-O2a:*-C1c:C1y-C1y
KEGG reaction class RC00746 (atom-type changes at the reaction centre, the different atoms and the matched atoms)

## Substrate-product pairs
* D-Glucose / Prunasin
* D-Glucose / 2-O-(alpha-D-Glucopyranosyl)-D-glycerate
* N-Acetyl-D-glucosamine / [Protein]-3-O-(N-acetyl-D-glucosaminyl)-L-threonine
* D-Mannose / 2-O-(alpha-D-Mannosyl)-D-glycerate
* beta-D-Glucose / Dhurrin
* D-Mannose 6-phosphate / 2-O-(6-Phospho-alpha-mannosyl)-D-glycerate
* N-Acetyl-D-glucosamine 6-phosphate / N-Acetylmuramic acid 6-phosphate
* Vicianose / Vicianin

## Reactions
* Prunasin + H2O <=> Mandelonitrile + D-Glucose (R02558)
* Vicianose + Mandelonitrile <=> Vicianin + H2O (R03642)
* (R)-Lactate + N-Acetyl-D-glucosamine 6-phosphate <=> N-Acetylmuramic acid 6-phosphate + H2O (R08555)
* 2-O-(6-Phospho-alpha-mannosyl)-D-glycerate + H2O <=> D-Mannose 6-phosphate + D-Glycerate (R09645)
* [Protein]-3-O-(N-acetyl-D-glucosaminyl)-L-threonine + H2O <=> [Protein]-L-threonine + N-Acetyl-D-glucosamine (R09673)
* Dhurrin + H2O <=> (S)-4-Hydroxymandelonitrile + beta-D-Glucose (R10035)
* 2-O-(alpha-D-Mannosyl)-D-glycerate + H2O <=> D-Mannose + D-Glycerate (R12095)
* 2-O-(alpha-D-Glucopyranosyl)-D-glycerate + H2O <=> D-Glucose + D-Glycerate (R12250)

## Pathways
* Amino sugar and nucleotide sugar metabolism (rn00520)
* Metabolic pathways (rn01100)

## Orthologs
* beta-glucosidase [EC:3.2.1.21] (K01188)
* beta-glucosidase [EC:3.2.1.21] (K05349)
* beta-glucosidase [EC:3.2.1.21] (K05350)
* N-acetylmuramic acid 6-phosphate etherase [EC:4.2.1.126] (K07106)
* prunasin beta-glucosidase [EC:3.2.1.118] (K13032)
* 2-O-(6-phospho-alpha-D-mannosyl)-D-glycerate hydrolase [EC:3.2.1.-] (K15524)
* protein O-GlcNAcase / histone acetyltransferase [EC:3.2.1.169 2.3.1.48] (K15719)
* glucosylglycerate hydrolase [EC:3.2.1.208] (K23086)
